Ndufv2 (MGI:MGI:1920150)
GO-CAM causal activity model. Organism: Mus musculus.

Other statements:
- Ndufv2 (located in mitochondrion (part of brain)) [high throughput direct assay: PMID 14651853]
- Ndufv2 (located in mitochondrion (part of heart)) [high throughput direct assay: PMID 14651853]
- Ndufv2 (located in mitochondrion (part of liver)) [high throughput direct assay: PMID 14651853]
- Ndufv2 (located in mitochondrion (part of metanephros)) [high throughput direct assay: PMID 14651853]
- Ndufv2 (located in mitochondrion) [high throughput direct assay: PMID 18614015]